Dimethoate
Pardosa lugubris, Comparative Toxicogenomics Database, MeSH D004117

Dimethoate results in increased activity of protein:
- CAT (PMID 16039166)
